H4C8 (histone cluster 1, H4h)
Signalling relations curated in SPIKE. Organism: Homo sapiens.

- Member of: H4 (family)
- Interacts with: TAF1 (IP) [PMID 16713569]